levormeloxifene
Rattus norvegicus, Comparative Toxicogenomics Database, MeSH C108255

Levormeloxifene results in decreased expression of mRNA:
- Rhoa, Rock1, Rock2 (PMID 20970835)
- Adra1a (PMID 20201831)

Levormeloxifene affects the expression of protein:
- Bglap (PMID 11861784)

Levormeloxifene results in increased activity of protein:
- Mmp2 (PMID 15576828)
